Reaction: GDP (MNXM1103285) + Poly-beta-D-Mannuronate (MNXM744367) = GDP-alpha-D-mannuronate (MNXM732694)
Not balanced or not checked.
Compounds:
- GDP (MNXM1103285; chebi:58189), C10H12N5O11P2, charge -3, SMILES NC1=NC2=C(N=CN2[C@@H]2O[C@H](COP(=O)([O-])OP(=O)([O-])[O-])[C@@H](O)[C@H]2O)C(=O)N1
- Poly-beta-D-Mannuronate (MNXM744367; seedM:cpd37153), C30H35O31*2, charge -5, SMILES [*]O[C@@H]1O[C@H](C(=O)[O-])[C@@H](O[C@@H]2O[C@H](C(=O)[O-])[C@@H](O[C@@H]3O[C@H](C(=O)[O-])[C@@H](O[C@@H]4O[C@H](C(=O)[O-])[C@@H](O[C@@H]5O[C@H](C(=O)[O-])[C@@H](O[*])[C@H](O)[C@@H]5O)[C@H](O)[C@@H]4O)[C@H](O)[C@@H]3O)[C@H](O)[C@@H]2O)[C@H](O)[C@@H]1O
- GDP-alpha-D-mannuronate (MNXM732694; chebi:84886), C16H20N5O17P2, charge -3, SMILES NC1=NC2=C(N=CN2[C@@H]2O[C@H](COP(=O)([O-])OP(=O)([O-])O[C@H]3O[C@H](C(=O)[O-])[C@@H](O)[C@H](O)[C@@H]3O)[C@@H](O)[C@H]2O)C(=O)N1

The same reaction in each source database:
- ModelSEED: GDP-D-mannuronate = GDP + H+ + Poly-beta-D-Mannuronate

Names: mannuronan synthase
EC numbers: 2.4.1.33 (mannuronan synthase)
Source identifiers: ModelSEED rxn45557
MetaNetX MNXR186364
